Caption: An example showcasing the performance of SA in recovering the true structure using the IFGS compendium derived from GnRH signaling pathway in KEGG database. Structures represent true (A) and inferred signaling pathways (B), respectively. The black (solid) and blue (dashed) edges represent true positives and false positives, respectively. Figures were generated using Cytoscape ().
Paper: Optimal structural inference of signaling pathways from unordered and overlapping gene sets. Lipi R. Acharya, et al. Bioinformatics. 2012 Feb 15;28(4):546-556. PMC3278757, F7
Pathway figure: An example showcasing the performance of SA in recovering the true structure using the IFGS compendium derived from GnRH signaling pathway in KEGG database
